Lipoprotein biosynthesis (diacylglyceryl transfer) in Dehalococcoides mccartyi (strain ATCC BAA-2266 / KCTC 15142 / 195) (Dehalococcoides ethenogenes (strain 195))

Class: Protein modification

Member: Phosphatidylglycerol--prolipoprotein diacylglyceryl transferase, gene lgt (DET0966), UniProt Q3Z7W0, EC 2.5.1.145
  L-cysteinyl-[prolipoprotein] + a 1,2-diacyl-sn-glycero-3-phospho-(1'-sn-glycerol) = an S-1,2-diacyl-sn-glyceryl-L-cysteinyl-[prolipoprotein] + sn-glycerol 1-phosphate + H(+) [RHEA:56712]
  Location: Cell membrane; Multi-pass membrane protein
  Evidence for the pathway: by sequence model
